Opsin receptors
Class: G protein-coupled receptor

Members:
1. OPN1LW: OPN1LW (opsin 1, long wave sensitive)
2. OPN1MW: OPN1MW (opsin 1, medium wave sensitive)
3. OPN1SW: OPN1SW (opsin 1, short wave sensitive)
4. Rhodopsin: RHO (rhodopsin)
5. OPN3: OPN3 (opsin 3)
6. OPN4: OPN4 (opsin 4)
7. OPN5: OPN5 (opsin 5)